Pathway: NAD(+) biosynthesis
Organism: Shewanella sp. (strain ANA-3)

Class: Cofactor biosynthesis

Sub-pathway: deamido-NAD(+) from nicotinate D-ribonucleotide
Step 1 of 1: Probable nicotinate-nucleotide adenylyltransferase, gene nadD (Shewana3_0998), UniProt A0KTW4, EC 2.7.7.18
  nicotinate beta-D-ribonucleotide + ATP + H(+) = deamido-NAD(+) + diphosphate [RHEA:22860]
  Evidence for the pathway: by sequence model

Sub-pathway: quinolinate from iminoaspartate
Step 1 of 1: Quinolinate synthase, gene nadA (Shewana3_2128), UniProt A0KX39, EC 2.5.1.72
  iminosuccinate + dihydroxyacetone phosphate => quinolinate + phosphate + 2 H2O + H(+) [RHEA:25888]
  Cofactors: [4Fe-4S] cluster
  Location: Cytoplasm
  Evidence for the pathway: by sequence model
